MNXR180992: NAD(P)H:quinone oxidoreductase2 (misleading)

Reaction: ubiquinol-9 + beta-nicotinamide D-riboside = ubiquinone-9 + H(+) + 1-(beta-D-ribofuranosyl)-1,4-dihydronicotinamide
Mass and charge balanced.
Compounds:
- ubiquinol-9 (MNXM1094084; chebi:84424), C54H84O4, charge 0, SMILES COC1=C(O)C(C)=C(C/C=C(\C)CC/C=C(\C)CC/C=C(\C)CC/C=C(\C)CC/C=C(\C)CC/C=C(\C)CC/C=C(\C)CC/C=C(\C)CCC=C(C)C)C(O)=C1OC
- beta-nicotinamide D-riboside (MNXM1101283; chebi:15927), C11H15N2O5, charge 1, SMILES NC(=O)C1=C[N+]([C@@H]2O[C@H](CO)[C@@H](O)[C@H]2O)=CC=C1
- ubiquinone-9 (MNXM1363635; chebi:18160), C54H82O4, charge 0, SMILES COC1=C(OC)C(=O)C(C/C=C(\C)CC/C=C(\C)CC/C=C(\C)CC/C=C(\C)CC/C=C(\C)CC/C=C(\C)CC/C=C(\C)CC/C=C(\C)CCC=C(C)C)=C(C)C1=O
- H(+) (MNXM1; mnx:PROTON), H, charge 1, SMILES [H+]
- 1-(beta-D-ribofuranosyl)-1,4-dihydronicotinamide (MNXM6592; chebi:55458), C11H16N2O5, charge 0, SMILES NC(=O)C1=CN([C@@H]2O[C@H](CO)[C@@H](O)[C@H]2O)C=CC1
EC numbers: 1.10.99.2 (Transferred entry: 1.10.5.1)

The same reaction in each source database:
- ModelSEED rxn35613 (NAD(P)H:quinone oxidoreductase2 (misleading); 1-(beta-D-ribofuranosyl)-1,4-dihydronicotinamide:quinone oxidoreductase; 1.10.99.2-RXN.c.metaexp.CPD-9957_UBIQUINONE-9; N-ribosyldihydronicotinamide dehydrogenase (quinone); NAD(P)H:quinone oxidoreductase-2 (misleading); NQO2; NRH:quinone oxidoreductase 2; QR2; quinone reductase 2; ribosyldihydronicotinamide dehydrogenase (quinone)): H+ + Ubiquinone-9 + Reduced nicotinamide riboside = N-Ribosylnicotinamide + ubiquinol(9)
